Nme2: innate immunity interactions
Curated in InnateDB. Organism: Mus musculus.

- Ppp2ca interacts with Nme2 (physical association). pull down, fibroblast, embryonic fibroblast cell line, PMID 17163575